Automatic matches of the figure's words to Homo sapiens gene names (unchecked): STAT3, SRC, PIK3CA, HRAS, EGFR, MAPK3, HSP90AA1, EP300, VEGFA, LCK, CREBBP, RHOA, APP

Caption: Key targets for QBD intervention in CLD. (a) QBD intervention ALD (b) QBD intervention NAFLD (c) QBD intervention HB (d) QBD intervention HC (e) QBD intervention HF (f) QBD intervention LC, and (g) QBD intervention HCC. The color changed from red to yellow, representing the DC from large to small. This means that the redder the color, the larger the DC value, the more important the target is in the network.
Paper: Network Pharmacology-Based Exploration on the Intervention of Qinghao Biejia Decoction on the Inflammation-Carcinoma Transformation Process of Chronic Liver Disease via MAPK and PI3k/AKT Pathway. Xin Cheng, et al. Biomed Res Int. 2022;2022:9202128. PMC9586778, F4
Pathway figure: Network Pharmacology-Based Exploration on the Intervention of Qinghao Biejia Decoction on the Inflammation-Carcinoma Transformation Process of Chronic Liver Disease via MAPK and PI3k/AKT Pathway
